Organism: Homo sapiens
Category: Metabolite Pathway / Drug Action

## Summary
Bepotastine is an ophthalmic H1 antagonist used to treat itchiness associated with allergic conjunctivitis. H1-antihistamines interfere with the agonist action of histamine at the H1 receptor and are administered to attenuate inflammatory process in order to treat conditions such as allergic rhinitis, allergic conjunctivitis, and urticaria. H1-antihistamines act on H1 receptors in T-cells to inhibit the immune response, in blood vessels to constrict dilated blood vessels, and in smooth muscles of lungs and intestines to relax those muscles. H1-antihistamines interfere with the agonist action of histamine at the H1 receptor and are administered to attenuate inflammatory process in order to treat conditions such as allergic rhinitis, allergic conjunctivitis, and urticaria. Reducing the activity of the NF-κB immune response transcription factor through the phospholipase C and the phosphatidylinositol (PIP2) signalling pathways also decreases antigen presentation and the expression of pro-inflammatory cytokines, cell adhesion molecules, and chemotactic factors. Furthermore, lowering calcium ion concentration leads to increased mast cell stability which reduces further histamine release. First-generation antihistamines readily cross the blood-brain barrier and cause sedation and other adverse central nervous system (CNS) effects (e.g. nervousness and insomnia). Second-generation antihistamines are more selective for H1-receptors of the peripheral nervous system (PNS) and do not cross the blood-brain barrier. Consequently, these newer drugs elicit fewer adverse drug reactions.

## Proteins
Nuclear factor NF-kappa-B p105 subunit (NFKB1, P19838); Inositol 1,4,5-trisphosphate receptor type 1 (ITPR1, Q14643); Protein kinase C alpha type (PRKCA, P17252); Voltage-dependent P/Q-type calcium channel subunit alpha-1A (CACNA1A, O00555); Voltage-dependent L-type calcium channel subunit beta-1 (CACNB1, Q02641); Voltage-dependent calcium channel subunit alpha-2/delta-2 (CACNA2D2, Q9NY47); Histamine H1 receptor (HRH1, P35367); Phospholipase

## Genes in the diagram
PRKCB, GNAQ, PLCB1

## Compounds and other labels in the diagram
Antigen; Bepotastine; Calcium; Clemastine; diacylglycerol; Histamine; Inhibition; Inositol 1,4,5-trisphosphate; Phosphatidylinositol 4,5-bisphosphate; Protein

## References
PMID 22035879, PMID 7913608, PMID 2174351, PMID 29126136, PMID 11118617, PMID 10760467, PMID 9628581, PMID 7945203, PMID 7852357, PMID 7500840, PMID 11176968, PMID 10049321, PMID 8898206, PMID 1385409, PMID 1309651, PMID 7916667, PMID 9880589, PMID 10766861

Pathway: Bepotastine H1-Antihistamine Immune Response Action Pathway (SMP0175103, PW176790)